Pathway figure: MiR-634 enhances the sensitivity for chemotherapy
Paper: miR-634 restores drug sensitivity in resistant ovarian cancer cells by targeting the Ras-MAPK pathway. Marijn T. M. van Jaarsveld, et al. Mol Cancer. 2015;14:196. PMC4650519, F5
Text mining of the figure suggests these Mus musculus genes: ras, Pt, Ccnd1

Caption: MiR-634 enhances the sensitivity for chemotherapy. By regulation of Cyclin D1 and the Ras-MAPK pathway, miR-634 overexpression may affect the cell cycle profile and apoptosis. Furthermore, repression of the Ras-MAPK pathway, which inhibits several pro-apoptotic factors (e.g. Bad [], BimEL [, ]), can indirectly sensitize ovarian tumors to chemotherapeutics, such as cisplatin/carboplatin (Pt) and doxorubicin (dox)
